Reaction: Naphthyl-2-hydroxymethyl-succinyl CoA (MNXM740059) = Naphthyl-2-methylene-succinyl-CoA (MNXM740064) + H2O (WATER)
Mass and charge balanced.
Compounds:
- Naphthyl-2-hydroxymethyl-succinyl CoA (MNXM740059; chebi:34882), C36H48N7O20P3S, charge 0, SMILES CC(C)(COP(=O)(O)OP(=O)(O)OC[C@H]1O[C@@H](N2C=NC3=C2N=CN=C3N)[C@H](O)[C@@H]1OP(=O)(O)O)C(O)C(=O)NCCC(=O)NCCSC(=O)C(CC(=O)O)C(O)C1=CC2=C(C=CC=C2)C=C1
- Naphthyl-2-methylene-succinyl-CoA (MNXM740064; keggC:C14117), C36H46N7O19P3S, charge 0, SMILES CC(C)(COP(=O)(O)OP(=O)(O)OC[C@H]1O[C@@H](N2C=NC3=C2N=CN=C3N)[C@H](O)[C@@H]1OP(=O)(O)O)[C@@H](O)C(=O)NCCC(=O)NCCSC(=O)/C(=C/C1=CC2=C(C=CC=C2)C=C1)CC(=O)O
- H2O (WATER; mnx:WATER), H2O, charge 0, SMILES [H]O[H]

The same reaction in each source database:
- KEGG: Naphthyl-2-methylene-succinyl-CoA + H2O <=> Naphthyl-2-hydroxymethyl-succinyl CoA
- ModelSEED: H2O + Naphthyl-2-methylene-succinyl-CoA = Naphthyl-2-hydroxymethyl-succinyl CoA

Names: R06906; rxn915_v
EC numbers: 4.2.1.-
Source identifiers: KEGG R06906, ModelSEED rxn04715, ModelSEED rxn32843
MetaNetX MNXR110631
